EC 1.7.1.1: nitrate reductase (NADH) (BRENDA) (part 7 of 7)

Storage:
- -20°C, 50 mM MOPS, containing 0.01 mM FAD, 0.1 mM EDTA, pH 7.0, 50% glycerol, stable for several months; Spinacia oleracea [Barber 1989]
- -20°C, pH 6.9, phosphate biuffer, 40% v/v glycerol, stable for more than 2 months; Chlorella vulgaris [Solomonson 1975]

Organic solvents:
- Glycerol (enzyme activity is strongly negatively impacted by increase in solution viscosity using 50% glycerol); Zea mays, Arabidopsis thaliana [Barbier 2005]

Crystal structure:
- structure of the cytochrome b5 reductase domain, cf. EC 1.6.2.2. The N-terminal FAD-binding domain primarily consists of six antiparallel beta-strands, a C-terminal NADH-binding domain forming a Rossmann fold, and a three beta-stranded linker region connecting these two domains. The FAD cofactor is located in the cleft between the two domains and interacts primarily with the FAD-binding domain; Ulva prolifera [You 2018]

Cloning:
- expressed in Nicotiana plumbaginifolia; Nicotiana tabacum [Provan 2006]
- expression in Pichia pastoris; Arabidopsis thaliana [Su 1997]
- expression of amino-terminal, molybdenum-containing domain in Escherichia coli either as His-tagged or GST-tagged fusion protein; Spinacia oleracea [Pollock 2002]
- gene nar1, genotyping of wild-type and mutant nar1 enzyme, overview; Hordeum vulgare [Sicher 2008]
- gene nasA, DNA and amino acid sequence determination and analysis, sequence comparisons and detailed phylogenetic analysis, overview; Skeletonema costatum, Conticribra weissflogii, Thalassia testudinum [Adhitya 2007]
- gene niaD, DNA and amino acid sequence determination and analysis, functional complemention of the defective NO3- assimilation by mutant strain M10, expression in strain T1; Fusarium oxysporum [Fujii 2008]
- high-level expression of the catalytically active flavin domain in Escherichia coli; Zea mays [Hyde 1990]
- mutant S534A is expressed in Pichia pastoris strainKM71; Arabidopsis thaliana [Lambeck 2010]
- recombinant expression as two separate fragments in Escherichia coli, the N-terminal Nia1-Mo-heme fragment and a C-terminal fragment containing hinge 2 and the FAD-domain, residues 628-917; Arabidopsis thaliana [Mohn 2019]
- recombinant expression as two separate fragments in Escherichia coli, the N-terminal Nia2-Mo-heme fragment and a C-terminal fragment containing hinge 2 and the FAD-domain, residues 626-917; Arabidopsis thaliana [Mohn 2019]
- the C-terminal 268 residues corresponding to the flavin-containing domain, amplified and expressed in Escherichia coli; Spinacia oleracea [Quinn 1996]
- two homologous genes coding for nitrate reductase in tobacco; Nicotiana tabacum [Vaucheret 1989]

Purification:
- ammonium sulfate precipitation and Ble Sepharose chromatography; Nicotiana tabacum [Provan 2006]
- by affinity chromatography using 5'AMP Sepharose and monoclonal antibodies; Nicotiana plumbaginifolia [Moureaux 1989]
- extracting strength of different detergents on membrane-bound isozyme; Solanum lycopersicum [Lo Piero 2003]
- flavin domain; Zea mays [Hyde 1990]
- HiTrap Q column anion-exchange chromatography; Hordeum vulgare [Sinnige 2005]
- immunoaffinity chromatography using a monoclonal antibody; Spinacia oleracea [Fido 1987]
- mutant enzymes K741R, K741H, K714A, K741E, K741M, K741Q, K741P; Spinacia oleracea [Barber 2001]
- NADH:Fe(III)-citrate reductase activity copurifies and has identical electrophoretic mobility; Cucurbita maxima [Redinbaugh 1983]
- partial; Auxenochlorella pyrenoidosa, Glycine max [Vennesland 1971, Jolly 1976]
- recombinant enzyme expressed in Pichia pastoris; Arabidopsis thaliana [Skipper 2001, Su 1997]
- removal of nicked subunits by affinity chromatography; Spinacia oleracea [Fido 1984]
- Sephadex G-25 gel filtration; Cucumis sativus [Reda 2006]
- SourceQ15 column chromatography and Ni-NTA column chromatography; Arabidopsis thaliana [Lambeck 2010]
- the C-terminal 268 residues corresponding to the flavin-containing domain, amplified and expressed in Escherichia coli; Spinacia oleracea [Quinn 1996]
- wild-type and nr1-mutant; Glycine max [Streit 1985]

Renaturation:
- recombinant expression of the N-terminal Nia1-Mo-heme fragment and a C-terminal fragment containing hinge 2 and the FAD-domain, residues 628-917 and mixing of the fragments to restore the electron transfer path; Arabidopsis thaliana [Mohn 2019]
- recombinant expression of the N-terminal Nia2-Mo-heme fragment and a C-terminal fragment containing hinge 2 and the FAD-domain, residues 626-917 and mixing of the fragments to restore the electron transfer path; Arabidopsis thaliana [Mohn 2019]

Application:
- analysis (nitrate reductase is a suitable proxy of the effects of temperature changes on the ability of Ulva prolifera to uptake and metabolize nitrogen nutrients); Ulva prolifera [BRENDA reference 765265]

Names used:
- Assimilatory nitrate reductase; Skeletonema costatum, Conticribra weissflogii, Thalassia testudinum [Adhitya 2007]
- cytosolic NADH nitrate reductase; Lupinus albus, Helianthus annuus [Correia 2005]
- EC 1.6.6.1 (formerly); Saccharomyces cerevisiae [Quan 2005]
- MSMEG_4206; Mycolicibacterium smegmatis [Cardoso 2021]
- MSMEI_4108; Mycolicibacterium smegmatis [Cardoso 2021]
- NADH-dependent nitrate reductase; Cucumis sativus, Hordeum vulgare [Reda 2006, Sicher 2008]
- NADH-Nar; Fusarium oxysporum, Hordeum vulgare [Fujii 2008, Sicher 2008]
- NADH-nitrate reductase; Fusarium oxysporum [Fujii 2008]
- NADH-NO3- reductase; Fusarium oxysporum [Fujii 2008]
- NaR; Saccharomyces cerevisiae [Quan 2005]
- NaR1; Zea mays [Barbier 2005]
- NasA; Paracoccus denitrificans [Luque-Almagro 2017]
- NasC; Paracoccus denitrificans [Pinchbeck 2019]
- NIA1; Arabidopsis thaliana [Mohn 2019]
- Nia2; Arabidopsis thaliana [Sherameti 2005, Mohn 2019]
- nitrate reductase; Chlamydomonas reinhardtii, Homo sapiens, Agarophyton chilense [Llamas 2017, Chow 2013]
- NR; Polytrichum commune, Tetraselmis gracilis [Panda 2005, Rigobello-Masini 2006]
- NR2; Arabidopsis thaliana [Barbier 2005]
- Pden_4449; Paracoccus denitrificans [Luque-Almagro 2017, Pinchbeck 2019]

References:
[Streit 1985] Streit, L.; Nelson, R.S.; Harper, J.E. Nitrate reductases from wild-type and nr1-mutant soybean (Glycine max L. merr.) leaves (1985), Plant Physiol., 78, 80-84.
[Solomonson 1975] Solomonson, L.P.; Lorimer, G.H.; Hall, R.L.; Borchers, R.; Bailey, J.L. Reduced nicotinamide adenine dinucleotide-nitrate reductase of Chlorella vulgaris. Purification, prosthetic groups, and molecular properties (1975), J. Biol. Chem., 250, 4120-4127.
[Vennesland 1971] Vennesland, B.; Jetschmann, C. The nitrate reductase of chlorella pyrenoidosa (1971), Biochim. Biophys. Acta, 229, 554-564.
[Redinbaugh 1983] Redinbaugh, M.G.; Campbell, W.H. Reduction of ferric citrate catalyzed by NADH:nitrate reductase (1983), Biochem. Biophys. Res. Commun., 114, 1182-1188.
[Vaucheret 1989] Vaucheret, H.; Vincentz, M.; Kronenberger, J.; Caboche, M.; Rouze, P. Molecular cloning and characterisation of the two homologous genes coding for nitrate reductase in tobacco (1989), Mol. Gen. Genet., 216, 10-15.
[Barber 1989] Barber, M.J.; Notton, B.A.; Kay, C.J.; Solomonson, L.P. Chloride inhibition of spinach nitrate reductase (1989), Plant Physiol., 90, 70-94.
[Fido 1987] Fido, R.J. Purification of nitrate reductase from spinach (Spinacia oleracea L.) by immunoaffinity chromatography using a monoclonal antibody (1987), Plant Sci., 50, 111-115.
[Fido 1984] Fido, R.J.; Notton, B.A. Spinach nitrate reductase: further purification and removal of nicked sub-units by affinity chromatography (1984), Plant Sci. Lett., 37, 87-91.
[Moureaux 1989] Moureaux, T.; Leydecker, M.T.; Meyer, C. Purification of nitrate reductase from Nicotiana plumbaginifolia by affinity chromatography using 5AMP-sepharose and monoclonal antibodies (1989), Eur. J. Biochem., 179, 617-620.
[Hyde 1990] Hyde, G.E.; Campbell, W.H. High-level expression in Escherichia coli of the catalytically active flavin domain of corn leaf NADH:nitrate reductase and its comparison to human NADH:cytochrome B5 reductase (1990), Biochem. Biophys. Res. Commun., 168, 1285-1291.
[Jolly 1976] Jolly, S.O.; Campbell, W.; Tolbert, N.E. NADPH- and NADH-nitrate reductases from soybean leaves (1976), Arch. Biochem. Biophys., 174, 431-439.
[Skipper 2001] Skipper, L.; Campbell, W.H.; Mertens, J.A.; Lowe, D.J. Pre-steady-state kinetic analysis of recombinant Arabidopsis NADH:nitrate reductase. Rate-limiting processes in catalysis (2001), J. Biol. Chem., 276, 26995-27002.
[Quinn 1996] Quinn, G.B.; Trimboli, A.J.; Prosser, I.M.; Barber, M.J. Spectroscopic and kinetic properties of a recombinant form of the flavin domain of spinach NADH:nitrate reductase (1996), Arch. Biochem. Biophys., 327, 151-160.
[Barber 2001] Barber, M.J.; Desai, S.K.; Marohnic, C.C. Assimilatory nitrate reductase: lysine 741 participates in pyridine nucleotide binding via charge complementarity (2001), Arch. Biochem. Biophys., 394, 99-110.
[Su 1997] Su, W.; Mertens, J.A.; Kanamaru, K.; Campbell, W.H.; Crawford, N.M. Analysis of wild-type and mutant plant nitrate reductase expressed in the methylotrophic yeast Pichia pastoris (1997), Plant Physiol., 115, 1135-1143.
[Pollock 2002] Pollock, V.V.; Conover, R.C.; Johnson, M.K.; Barber, M.J. Bacterial expression of the molybdenum domain of assimilatory nitrate reductase: production of both the functional molybdenum-containing domain and the nonfunctional tungsten analog (2002), Arch. Biochem. Biophys., 403, 237-248.
[Lo Piero 2003] Lo Piero, A.R.; Cultrone, A.; Monachello, D.; Petrone, G. Different kinetic and regulatory properties of soluble and membrane-bound nitrate reductases in tomato leaves (2003), Plant Sci., 165, 139-145.
[Sherameti 2005] Sherameti, I.; Shahollari, B.; Venus, Y.; Altschmied, L.; Varma, A.; Oelmueller, R. The endophytic fungus Piriformospora indica stimulates the expression of nitrate reductase and the starch-degrading enzyme glucan-water dikinase in tobacco and Arabidopsis roots through a homeodomain transcription factor that binds to a conserved motif in their promoters (2005), J. Biol. Chem., 280, 26241-26247.
[Quan 2005] Quan, D.; Shim, J.H.; Kim, J.D.; Park, H.S.; Cha, G.S.; Nam, H. Electrochemical determination of nitrate with nitrate reductase-immobilized electrodes under ambient air (2005), Anal. Chem., 77, 4467-4473.
[Reda 2006] Reda, M.; Klobus, G. Modifications of the activity of nitrate reductase from cucumber roots (2006), Biol. Plant., 50, 42-47.
[Panda 2005] Panda, S.K.; Choudhury, S. Changes in nitrate reductase activity and oxidative stress response in the moss Polytrichum commune subjected to chromium, copper and zinc phytotoxicity (2005), Braz. J. Plant Physiol., 17, 191-197.
[Rigobello-Masini 2006] Rigobello-Masini, M.; Masini, J.C.; Aidar, E. The profiles of nitrate reductase and carbonic anhydrase activity in batch cultivation of the marine microalgae Tetraselmis gracilis growing under different aeration conditions (2006), FEMS Microbiol. Ecol., 57, 18-25.
[Barbier 2005] Barbier, G.G.; Campbell, W.H. Viscosity effects on eukaryotic nitrate reductase activity (2005), J. Biol. Chem., 280, 26049-26054.
[Correia 2005] Correia, M.J.; Fonseca, F.; Azedo-Silva, J.; Dias, C.; David, M.M.; Barrote, I.; Osorio, M.L.; Osorio, J. Effects of water deficit on the activity of nitrate reductase and content of sugars, nitrate and free amino acids in the leaves and roots of sunflower and white lupin plants growing under two nutrient supply regimes (2005), Physiol. Plant., 124, 61-70.
[Sinnige 2005] Sinnige, M.P.; Roobeek, I.; Bunney, T.D.; Visser, A.J.; Mol, J.N.; de Boer, A.H. Single amino acid variation in barley 14-3-3 proteins leads to functional isoform specificity in the regulation of nitrate reductase (2005), Plant J., 44, 1001-1009.
[Provan 2006] Provan, F.; Haavik, J.; Lillo, C. The regulatory phosphorylated serine in full-length nitrate reductase is necessary for optimal binding to a 14-3-3 protein (2006), Plant Sci., 170, 394-398.
[Fujii 2008] Fujii, T.; Takaya, N. Denitrification by the fungus Fusarium oxysporum involves NADH-nitrate reductase (2008), Biosci. Biotechnol. Biochem., 72, 412-420.
[Adhitya 2007] Adhitya, A.; Thomas, F.I.; Ward, B.B. Diversity of assimilatory nitrate reductase genes from plankton and epiphytes associated with a seagrass bed (2007), Microb. Ecol., 54, 587-597.
[Sicher 2008] Sicher, R.C.; Bunce, J.A. Growth, photosynthesis, nitrogen partitioning and responses to CO(2) enrichment in a barley mutant lacking NADH-dependent nitrate reductase activity (2008), Physiol. Plant., 134, 31-40.
[Lambeck 2010] Lambeck, I.; Chi, J.C.; Krizowski, S.; Mueller, S.; Mehlmer, N.; Teige, M.; Fischer, K.; Schwarz, G. Kinetic analysis of 14-3-3-inhibited Arabidopsis thaliana nitrate reductase (2010), Biochemistry, 49, 8177-8186.
[Llamas 2017] Llamas, A.; Chamizo-Ampudia, A.; Tejada-Jimenez, M.; Galvan, A.; Fernandez, E. The molybdenum cofactor enzyme mARC moonlighting or promiscuous enzyme? (2017), Biofactors, 43, 486-494 .
[Chow 2013] Chow, F.; Pedersen, M.; Oliveira, M. Modulation of nitrate reductase activity by photosynthetic electron transport chain and nitric oxide balance in the red macroalga Gracilaria chilensis (Gracilariales, Rhodophyta) (2013), J. Appl. Phycol., 25, 1847-1853 .
[Luque-Almagro 2017] Luque-Almagro, V.M.; Manso, I.; Sullivan, M.J.; Rowley, G.; Ferguson, S.J.; Moreno-Vivian, C.; Richardson, D.J.; Gates, A.J.; Roldan, M.D. Transcriptional and translational adaptation to aerobic nitrate anabolism in the denitrifier Paracoccus denitrificans (2017), Biochem. J., 474, 1769-1787 .
[You 2018] You, C.; Liu, C.; Li, Y.; Jiang, P.; Ma, Q. Structural and enzymatic analysis of the cytochrome b5 reductase domain of Ulva prolifera nitrate reductase (2018), Int. J. Biol. Macromol., 111, 1175-1182 .
[BRENDA reference 765265] BRENDA reference 765265 
[Pinchbeck 2019] Pinchbeck, B.J.; Soriano-Laguna, M.J.; Sullivan, M.J.; Luque-Almagro, V.M.; Rowley, G.; Ferguson, S.J.; Roldan, M.D.; Richardson, D.J.; Gates, A.J. A dual functional redox enzyme maturation protein for respiratory and assimilatory nitrate reductases in bacteria (2019), Mol. Microbiol., 111, 1592-1603 .
[Mohn 2019] Mohn, M.A.; Thaqi, B.; Fischer-Schrader, K. Isoform-specific NO synthesis by Arabidopsis thaliana nitrate reductase (2019), Plants (Basel), 8, 67 .
[Cardoso 2021] Cardoso, N.C.; Papadopoulos, A.O.; Kana, B.D. Mycobacterium smegmatis does not display functional redundancy in nitrate reductase enzymes (2021), PLoS ONE, 16, e0245745 .